Pathway figure: KEGG analysis of selected DEGs and the resulting schematic overview of primary metabolic changes in S
Paper: Study on the regulatory mechanism of NsdAsr on rimocidin biosynthesis in Streptomyces rimosus M527. Yawen Xie, et al. Microb Cell Fact. 2025;24(NA). PMC12243394, F3

Caption: The KEGG analysis of selected DEGs and the resulting schematic overview of primary metabolic changes in S. rimosus M527-NAsr: the number behind DEG was the log2 (fold change) of transcription level, the dashed arrow indicated multi-step reactions, the downregulated pathway was highlighted in blue (fabG: 3-oxoacyl-ACP reductase FabG; RS20365: enoyl-CoA hydratase; RS20375: enoyl-CoA hydratase/isomerase family protein)
